MNXR145596: L-methionine R-oxide reductase (trdrd)

Reaction: trdox (MNXM729079) + L-methionine (MNXM738804) + H2O (WATER) = Thioredoxin (MNXM741334) + L methionine R oxide (MNXM8825)
Not balanced or not checked.
Compounds:
- trdox (MNXM729079; seedM:cpd11420), C10H13N4O4S2*4, charge 1, SMILES [*][NH2+][C@H]1CSSC[C@@H](C([*])=O)NC(=O)[C@H]([*])NC(=O)[C@H]([*])NC1=O
- L-methionine (MNXM738804; chebi:57844), C5H11NO2S, charge 0, SMILES CSCC[C@H]([NH3+])C(=O)[O-]
- H2O (WATER; mnx:WATER), H2O, charge 0, SMILES [H]O[H]
- Thioredoxin (MNXM741334; keggC:C00342), C10H14N4O4S2*4, charge 0, SMILES [*]N[C@@H](CS)C(=O)N[C@@H]([*])C(=O)N[C@@H]([*])C(=O)N[C@@H](CS)C([*])=O
- L methionine R oxide (MNXM8825; biggM:metox__R)

The same reaction in each source database:
- ModelSEED rxn09940 (L-methionine R-oxide reductase (trdrd); METSR-R1): trdrd + L-methionine R-oxide = H2O + L-Methionine + trdox
